Organism: Cereibacter sphaeroides (strain ATCC 17023 / DSM 158 / JCM 6121 / CCUG 31486 / LMG 2827 / NBRC 12203 / NCIMB 8253 / ATH 2.4.1.) (Rhodobacter sphaeroides)

Sub-pathway: lipid IV(A) from (3R)-3-hydroxytetradecanoyl-[acyl-carrier-protein] and UDP-N-acetyl-alpha-D-glucosamine
Step 6 of 6: Tetraacyldisaccharide 4'-kinase, gene lpxK (RHOS4_00360), UniProt Q3J6I0, EC 2.7.1.130
  a lipid A disaccharide + ATP = a lipid IVA + ADP + H(+) [RHEA:67840]
  Function: Transfers the gamma-phosphate of ATP to the 4'-position of a tetraacyldisaccharide 1-phosphate intermediate (termed DS-1-P) to form tetraacyldisaccharide 1,4'-bis-phosphate (lipid IVA).
  Evidence for the pathway: by sequence model

Pathway: lipid IV(A) biosynthesis (glycolipid biosynthesis) in Cereibacter sphaeroides (strain ATCC 17023 / DSM 158 / JCM 6121 / CCUG 31486 / LMG 2827 / NBRC 12203 / NCIMB 8253 / ATH 2.4.1.) (Rhodobacter sphaeroides).
